BH3 fam (BH3 family)
Signalling relations curated in SPIKE. Organism: Homo sapiens.
BH3 pro-apoptotic family- antagonist of the BCL-2 family

Family with members: BID, BCL2L11, BIK, BAD, HRK, BBC3, PMAIP1, BMF, BNIP3
Upstream: TAF1 activates (+) BH3 fam by acetylation, acting on BCL2L11 [Allis 2007, PMID 18022353]
Upstream: KDM4A inhibits (-) BH3 fam by demethylation, acting on BCL2L11 [Allis 2007, PMID 18022353]
Upstream: SETD1A activates (+) BH3 fam by methylation, acting on BCL2L11 [Allis 2007, PMID 18022353]
Downstream: BH3 fam inhibits (-) the regulation of BAX fam by BCL2-fam by physical interaction, acting on BCL2-fam [Cory S 2002, PMID 12209154]